Drug: Lofexidine hydrochloride (USAN)
KEGG drug D04765
Also called: Lucemyra (TN)

Properties:
Formula: C11H12Cl2N2O. HCl
Exact mass: 294.0093
Mol weight: 295.59

Efficacy:
Antihypertensive, alpha2-Adrenergic receptor agonist

Targets:
ADRA2

Pathways of the targets:
Neuroactive ligand-receptor interaction (hsa04080)

Class:
Cardiovascular agent
DG01456  Adrenergic receptor agonist
DG01450  alpha-Adrenergic receptor agonist
DG01449  alpha2-Adrenergic receptor agonist

Classification:
Anatomical Therapeutic Chemical (ATC) classification > N NERVOUS SYSTEM > N07 OTHER NERVOUS SYSTEM DRUGS > N07B DRUGS USED IN ADDICTIVE DISORDERS > N07BC Drugs used in opioid dependence > N07BC04 Lofexidine
USP drug classification > Anti-Addiction/Substance Abuse Treatment Agents > Opioid Dependence > Lofexidine
Drug groups > Cardiovascular agent > DG01456  Adrenergic receptor agonist > DG01450  alpha-Adrenergic receptor agonist > DG01449  alpha2-Adrenergic receptor agonist > DG01001  Lofexidine
Target-based classification of drugs > G Protein-coupled receptors > Rhodopsin family > Adrenaline > ADRA2
Pharmacogenomic biomarkers [br08341.html] > Polymorphisms and mutations affecting drug response

Comment:
Mitigation of opioid withdrawal symptoms to facilitate abrupt opioid discontinuation
ATC code: N07BC04
Chemical structure group: DG01001
Product (DG01001): D04765<US>

Cross-references:
CAS: 21498-08-8
PubChem: 47206580
LigandBox: D04765
J-GLOBAL: J586.627H
